Ryanodine receptor 2 (RYR2, UniProt Q92736)

Organism: Homo sapiens
Copies in the complex: 4

Function:
Communication between transverse-tubules and sarcoplasmic reticulum. Contraction of cardiac muscle is triggered by release of calcium ions from SR following depolarization of T- tubules

Transport:
Calcium: Cardiomyocyte, sarcoplasmic reticulum => Cardiomyocyte, Cytosol; transporter in Cardiomyocyte, sarcoplasmic reticulum
Calcium: sarcoplasmic reticulum => Cytoplasm (Active); transporter in sarcoplasmic reticulum

Regulation:
Calcium activates (+) Ryanodine receptor 2